MNXR168133: phosphatidylserine sn-1 acylhydrolase

Reaction: a 1,2-diacyl-sn-glycero-3-phospho-L-serine + H2O = a fatty acid + a 2-acyl-sn-glycero-3-phospho-L-serine
Not balanced or not checked.
Compounds:
- a 1,2-diacyl-sn-glycero-3-phospho-L-serine (MNXM1108038; chebi:57262), C8H11NO10P*2, charge -1, SMILES [*]C(=O)OC[C@H](COP(=O)([O-])OC[C@H]([NH3+])C(=O)[O-])OC([*])=O
- H2O (WATER; mnx:WATER), H2O, charge 0, SMILES [H]O[H]
- a fatty acid (MNXM1371144; chebi:28868), CO2*, charge -1, SMILES [*]C(=O)[O-]
- a 2-acyl-sn-glycero-3-phospho-L-serine (MNXM727592; chebi:65214), C7H12NO9P*, charge -1, SMILES [*]C(=O)O[C@H](CO)COP(=O)([O-])OC[C@H]([NH3+])C(=O)[O-]
EC numbers: 3.1.1.111 (phosphatidylserine sn-1 acylhydrolase)

The same reaction in each source database:
- Rhea 42212: a 1,2-diacyl-sn-glycero-3-phospho-L-serine + H2O = a 2-acyl-sn-glycero-3-phospho-L-serine + a fatty acid + H(+)
